In cells where exit from the cell cycle is induced by serum starvation or high cell density, APC is mainly expressed in the cytoplasm
The Role of Carcinogenesis-Related Biomarkers in the Wnt Pathway and Their Effects on Epithelial–Mesenchymal Transition (EMT) in Oral Squamous Cell Carcinoma. Yunpeng Bai, et al. Cancers (Basel). 2020 Mar;12(3):555. PMC7139589, Figure 5

In cells where exit from the cell cycle is induced by serum starvation or high cell density, APC is mainly expressed in the cytoplasm. APC accumulates in the nucleus in cells with high Ki-67 expression. APC is known to translocate from the cytoplasm into the nucleus in cells with an increased degree of differentiation [,]. Nuclear accumulation of APC also occurs simultaneously with high Vimentin expression and destruction of the E-cadherin complex. A: Epithelial cells with a lower cell proliferation rate. B: Epithelial cells with a higher proliferation rate.
